MAFK (Homo sapiens): relations recorded in Comparative Toxicogenomics Database
Pathway Commons computed the links between genes from records about chemicals. Many just mean that two genes share a chemical or a treatment in the cited papers.

MAFK has its expression controlled by NOG [PMID 27188386].
MAFK is affected by 1-chloro-2,4-dinitrobenzene [PMID 17374397, 20566472]; 2-palmitoylglycerol [PMID 37199045]; 4-(ethoxymethylene)-2-phenyloxazol-5-one [PMID 17374397]; Arsenic Trioxide [PMID 26046465]; Bandrowski's base [PMID 20566472]; N(alpha)-methyl-L-tryptophan [PMID 31054353]; Silver [PMID 26014281]; Zinc deficiency [PMID 18593933]; acrolein [PMID 32699268]; acrylamide [PMID 28959563, 32763439]; alpha-hexylcinnamaldehyde [PMID 20566472]; alpha-pinene [PMID 32699268]; aristolochic acid A [PMID 33212167]; benzene [PMID 33064461]; benzo[a]pyrene [PMID 27901495]; bisphenol A [PMID 21786754, 29275510, 30816183, 30903817, 32528016]; cadmium atom [PMID 35301059]; caffeine [PMID 35688186]; chenodeoxycholic acid [PMID 32152650]; cinnamyl alcohol [PMID 20566472]; cisplatin [PMID 27392435, 27594783]; cobalt dichloride [PMID 19320972, 24386269]; copper(II) oxide [PMID 22077320]; copper(II) sulfate [PMID 19549813]; coumarin [PMID 35688186].
MAFK is affected by cyclosporin A [PMID 20106945, 25562108, 27989131, 32152650]; deoxycholic acid [PMID 32152650]; disulfiram [PMID 20566472]; dorsomorphin [PMID 27188386]; eugenol [PMID 20566472]; glycochenodeoxycholic acid [PMID 32152650]; glycocholic acid [PMID 32152650]; glycodeoxycholic acid [PMID 32152650]; hydroquinone O-beta-D-glucopyranoside [PMID 17103032]; isoeugenol [PMID 20566472]; kojic acid [PMID 16595896]; methylarsonous acid [PMID 20886546]; methylmercury chloride [PMID 20061341, 28001369, 34954246]; nefazodone [PMID 32152650]; nickel sulfate [PMID 17374397, 20566472]; ozone [PMID 32699268, 35430440]; paracetamol [PMID 29067470, 33387578]; phenobarbital [PMID 19159669]; phenylmercury acetate [PMID 26272509, 27188386]; reactive oxygen species [PMID 25800948]; sodium arsenite [PMID 16014739, 20886546]; tert-butyl hydroperoxide [PMID 27509014]; urethane [PMID 28818685]; valproic acid [PMID 28001369, 29154799]; volatile organic compound [PMID 32699268].
MAFK is affected by xylitol [PMID 32275922].